N-acetyl-beta-D-galactosaminyl-(1->4)-[N-acetyl-alpha-neuraminosyl-(2->3)]-beta-D-galactosyl-(1->3)-N-acetyl-beta-D-galactosaminyl-(1->4)-beta-D-galactosyl-(1->4)-beta-D-glucosyl-(11')-ceramide(1-)
============================================================

SwissLipids class SLM:000782016.
Parent class: Ganglioside
Formula: C49H79N4O36R2
SMILES: O[C@H]1[C@H]([C@H](O[C@H]([C@@H]1O)O[C@@H]2[C@H](O[C@@H](OC[C@@H]([C@@H](*)O)NC(=O)*)[C@@H]([C@H]2O)O)CO)CO)O[C@H]3[C@@H]([C@H]([C@@H](O)[C@H](O3)CO)O[C@@H]4O[C@@H]([C@@H]([C@@H]([C@H]4O)O[C@]5(O[C@]([C@@H]([C@H](C5)O)NC(C)=O)([C@@H]([C@@H](CO)O)O)[H])C([O-])=O)O[C@H]6[C@@H]([C@H]([C@@H](O)[C@H](O6)CO)O)NC(C)=O)CO)NC(C)=O
ChEBI: CHEBI:141814
Subclasses: Ganglioside GalNAc-GM1b(d18:1(4E)); Ganglioside GalNAc-GM1b(d18:0); Ganglioside GalNAc-GM1b(t18:0); Ganglioside GalNAc-GM1b(d20:0); Ganglioside GalNAc-GM1b(d20:1(4E))